Pathway: chorismate biosynthesis
Organism: Pelagibacter ubique (strain HTCC1062)

Class: Metabolic intermediate biosynthesis

Sub-pathway: chorismate from D-erythrose 4-phosphate and phosphoenolpyruvate
Step 2 of 7: 3-dehydroquinate synthase, gene aroB (SAR11_0452), UniProt Q4FNG5, EC 4.2.3.4
  7-phospho-2-dehydro-3-deoxy-D-arabino-heptonate = 3-dehydroquinate + phosphate [RHEA:21968]
  Cofactors: Co(2+), Zn(2+), NAD(+)
  Location: Cytoplasm
  Evidence for the pathway: by sequence model
Step 4 of 7: Shikimate dehydrogenase (NADP(+)), gene aroE (SAR11_0341), UniProt Q4FNS5, EC 1.1.1.25
  shikimate + NADP(+) = 3-dehydroshikimate + NADPH + H(+) [RHEA:17737]
  Evidence for the pathway: by sequence model
Step 7 of 7: Chorismate synthase, gene aroC (SAR11_0612), UniProt Q4FN06, EC 4.2.3.5
  5-O-(1-carboxyvinyl)-3-phosphoshikimate = chorismate + phosphate [RHEA:21020]
  Cofactors: FMNH2
  Function: Catalyzes the anti-1,4-elimination of the C-3 phosphate and the C-6 proR hydrogen from 5-enolpyruvylshikimate-3-phosphate (EPSP) to yield chorismate, which is the branch point compound that serves as the starting substrate for the three terminal pathways of aromatic amino acid biosynthesis. This reaction introduces a second double bond into the aromatic ring system.
  Evidence for the pathway: by sequence model
